Organism: Clostridium perfringens (strain 13 / Type A)

Sub-pathway: L-lactaldehyde and glycerone phosphate from L-fucose
Step 1 of 3: L-fucose isomerase, gene fucI (CPE0318), UniProt Q8XNL5, EC 5.3.1.25
  L-fucose = L-fuculose [RHEA:17233]
  Cofactors: Mn(2+)
  Location: Cytoplasm
  Function: Converts the aldose L-fucose into the corresponding ketose L-fuculose.
  Evidence for the pathway: by sequence model

Pathway: L-fucose degradation (carbohydrate degradation) in Clostridium perfringens (strain 13 / Type A).
